Curated chemical-gene interactions, Comparative Toxicogenomics Database
Organism: Sus scrofa

Effects on cell and tissue processes:
- [deoxynivalenol affects amino acid metabolic process] which affects the abundance of the compound, in Jejunum, Enterocytes, Cell Line (PMID 37257635)

Compound: Alanine (MeSH D000409)
